Organism: Escherichia coli (strain K12)
Category: Protein

Compounds and other labels in the diagram:
	 3,5,7,9,11,13,15-Heptaoxo-hexadecanoyl-[acp]; 7,9,12-Octaketide intermediate 1

Summary:
This is a test

Pathway: Arle Borm (PW123601)